# D-3-phosphoglycerate dehydrogenase (PHGDH, UniProt O43175)

Organism: Homo sapiens
EC: 1.1.1.95

## Reactions catalysed
3-Phosphoglyceric acid + NAD <=> Phosphohydroxypyruvic acid + NADH
3-Phosphoglyceric acid + NAD => NADH + Hydrogen Ion + Phosphohydroxypyruvic acid